Iron-sulfur cluster biosynthesis in Plasmodium vivax

Class: Cofactor biosynthesis

Member: Iron-sulfur cluster assembly protein SufA, gene SufA, UniProt A0A146B130
  Location: Plastid, apicoplast
  Function: Participates in the sulfur mobilization (SUF) pathway for iron-sulfur (Fe-S) cluster biogenesis (PubMed:27033210, PubMed:30721667). Involved in the pre-assembly of [4Fe-4S] clusters and their transfer to target proteins (PubMed:27033210, PubMed:30721667).
  Evidence for the pathway: curator inference
Member: Cysteine desulfuration protein SufE, gene SufE, UniProt A0A2K8FTP3
  Location: Plastid, apicoplast
  Function: Participates in sulfur mobilization (SUF) pathway for iron-sulfur (Fe-S) cluster biogenesis (PubMed:30721667). Enhances cysteine desulfurase activity of SufS (PubMed:30721667). Probably functions as a sulfur acceptor for SufS (By similarity).
  Evidence for the pathway: curator inference
Member: Cysteine desulfurase SufS, gene SufS, UniProt A0A2K8FTN3, EC 2.8.1.7
  (sulfur carrier)-H + L-cysteine => (sulfur carrier)-SH + L-alanine [RHEA:43892] PMID:30721667
  Cofactors: pyridoxal 5'-phosphate
  Location: Plastid, apicoplast
  Evidence for the pathway: curator inference
